Regulon: NtrC regulon
Organism: Vibrio harveyi ATCC BAA-1116
Source: RegPrecise 3
Regulator type: Transcription factor
Regulation mode: activator (repressor)
Size: 5 genes in 3 operons
Method: comparative genomics reconstruction; positions are relative to the first gene's start codon
Biological process: Nitrogen assimilation
Effector: Phosphorylated NtrB, signal histidine kinase
Regulator family: Fis
Regulator locus tag: VIBHAR_00584
Regulog: NtrC - Vibrionales

Regulated operons:
Operon glnK-amtB
  Site: CGCACCGATATGGTGCG at -137 (score 5.5)
  glnK (VIBHAR_03437): Nitrogen regulatory protein P-II
  amtB (VIBHAR_03436): Ammonium transporter
Operon ntrB-ntrC
  Site: TGCACCAATATAGTGCA at -85 (score 5.8)
  ntrB (VIBHAR_00585): Nitrogen regulation protein NR(II) (EC 2.7.3.-)
  ntrC (VIBHAR_00584): Nitrogen regulation protein NR(I), Fis family
Operon glnA
  Site: TGCACCATTACAGTGCA at -231 (score 5.6)
  glnA (VIBHAR_00588): Glutamine synthetase type I (EC 6.3.1.2)
